MNXR135529: R06775

Reaction: Clorobiocin (MNXM11130) = Novclobiocin 104 (MNXM1371090) + 5-Methyl-pyrrole-2-carboxyl-[pcp] (MNXM5559)
Not balanced or not checked.
Compounds:
- Clorobiocin (MNXM11130; keggC:C12032), C35H37ClN2O11, charge 0, SMILES CO[C@@H]1[C@@H](OC(=O)C2=CC=C(C)N2)[C@@H](O)[C@H](OC2=CC=C3C(O)=C(NC(=O)C4=CC(CC=C(C)C)=C(O)C=C4)C(=O)OC3=C2Cl)OC1(C)C
- Novclobiocin 104 (MNXM1371090; chebi:31921), C29H32ClNO10, charge 0, SMILES CO[C@@H]1[C@@H](O)[C@@H](O)[C@H](OC2=CC=C3C(O)=C(NC(=O)C4=CC(CC=C(C)C)=C(O)C=C4)C(=O)OC3=C2Cl)OC1(C)C
- 5-Methyl-pyrrole-2-carboxyl-[pcp] (MNXM5559; chebi:31137), C6H6NOS*, charge 0, SMILES [*]SC(=O)C1=CC=C(C)N1

The same reaction in each source database:
- ModelSEED rxn07167 (R06775): Novclobiocin 104 + 5-Methyl-pyrrole-2-carboxyl-[pcp] = Clorobiocin
